Thyroxine
Rattus, Comparative Toxicogenomics Database, MeSH D013974

Effects on cell and tissue processes:
- [perfluorooctane sulfonic acid results in decreased thyroid hormone generation] which results in decreased abundance of Thyroxine, in Serum (PMID 34952357)
